HNF1B: pathway-derived functional interactions
Reactome functional interaction network. Organism: Homo sapiens.

HNF1B is acted on by [expression control] NFKB1, POU2F1, RARA, SPI1, SUZ12.
HNF1B is functionally linked, without direction, to [same reaction] FGF10, LHX1.